MNXR162123: Phospholipase D (16:1(9Z)/16:0) (phosphatidylcholine)

Reaction: 1-9-Hexadecenoyl-2-Hexadecanoyl-sn-glycerol-3-phosphate (MNXM1093534) + choline (MNXM90) = Phosphatidylcholine(16:1(9Z)/16:0) (MNXM1093734) + H2O (WATER)
Not balanced or not checked.

The same reaction in each source database:
- BiGG PLDPC_HDE_PALM_c (Phospholipase D (16:1(9Z)/16:0) (phosphatidylcholine)): Choline C5H14NO + H+ + 1-9-Hexadecenoyl-2-Hexadecanoyl-sn-glycerol-3-phosphate = H2O H2O + Phosphatidylcholine(16:1(9Z)/16:0)
